ELK1: innate immunity interactions
Curated in InnateDB. Organism: Homo sapiens.

- APP physically associates with ELK1 (physical association). protein array, PMID 21832049
- ELK1 physically associates with CDKN1A promoter (physical association; CDKN1A DNA). chromatin immunoprecipitation assay, epithelial cell, cervical cancer cell line, PMID 21642427